(Gal)4 (GalNAc)2 (Glc)1 (LFuc)1 (Cer)1
KEGG glycan G04755

## Properties
* Mass: 1363.2 (Cer)
* Composition: (Gal)4 (GalNAc)2 (Glc)1 (LFuc)1 (Cer)1

## Cross-references
* CCSD
* GlyTouCan: G96332QQ
* JCGGDB: JCGG-STR009114
